Reactions and enzymes of one metabolic pathway
1. L-Rhamnose <=> L-Rhamnofuranose
   enzyme: no enzyme assigned
   note: The pyranose and furanose ring forms of reducing sugars exist in equilibrium in aqueous solution, varying in proportion depending upon the monosaccharide.  The pyranose ring appears to be more stable than the furanose ring in aqueous solution (in |CITS: [MA98]| and reviewed in |CITS: [FRANKS87]|).  Some pyranase reactions can be enzyme-catalyzed (see |FRAME: CPLX0-7646|) |CITS: [15060078]|.; natural substrates
   ids: KEGG R02438; MetaCyc RXN-12149
2. L-rhamnofuranose + NAD+ = L-rhamno-1,4-lactone + NADH + H+
   enzyme: L-rhamnose 1-dehydrogenase (EC 1.1.1.173); L-rhamnose 1-dehydrogenase [NAD(P)+] (EC 1.1.1.378)
   note: natural substrates
   ids: KEGG R03942; MetaCyc L-RHAMNOSE-1-DEHYDROGENASE-RXN,RXN-12158_WOP; BRENDA BR33656
3. L-rhamnofuranose + NADP+ = L-rhamnono-1,4-lactone + NADPH + H+
   enzyme: L-rhamnose 1-dehydrogenase [NAD(P)+] (EC 1.1.1.378)
   note: natural substrates
   ids: MetaCyc RXN-12158
4. L-rhamnono-1,4-lactone + H2O = L-rhamnonate
   enzyme: L-rhamnono-1,4-lactonase (EC 3.1.1.65)
   note: natural substrates
   ids: KEGG R03772; MetaCyc L-RHAMNONO-14-LACTONASE-RXN; BRENDA BR47927
5. L-rhamnonate = 2-dehydro-3-deoxy-L-rhamnonate + H2O
   enzyme: L-rhamnonate dehydratase (EC 4.2.1.90) [Escherichia coli K-12 rhmD]
   note: natural substrates
   ids: KEGG R03774; MetaCyc L-RHAMNONATE-DEHYDRATASE-RXN; BRENDA BR48339
6. 2-dehydro-3-deoxy-L-rhamnonate = pyruvate + (S)-lactaldehyde
   enzyme: 2-keto-3-deoxy-L-rhamnonate aldolase (EC 4.1.2.53) [Escherichia coli K-12 rhmA]
   note: natural substrates
   ids: KEGG R02261; MetaCyc RXN0-5433; BRENDA BR50712
7. (S)-lactaldehyde + NAD+ + H2O = (S)-lactate + NADH + H+
   enzyme: lactaldehyde dehydrogenase (EC 1.2.1.22) [Escherichia coli K-12 aldA]; aldehyde dehydrogenase (NAD+) (EC 1.2.1.3) [Homo sapiens ALDH1A1, ALDH1B1, ALDH3A2, ALDH3B2, ALDH7A1, ALDH9A1, ALDH2; Mus musculus Aldh1a1, Aldh1a7, Aldh1b1, Aldh3a2, Aldh3b2, Aldh3b3, Aldh7a1, Aldh9a1, Aldh2; Saccharomyces cerevisiae S288C ALD2, ALD3, HFD1; Arabidopsis thaliana ALDH22A1, ALDH2B4, ALDH2B7, ALDH2C4, ALDH3F1, ALDH3H1, ALDH3I1, ALDH7B4; Bacillus subtilis subsp. subtilis str. 168 ywdH, aldX, dhaS, aldY]
   note: natural substrates
   ids: KEGG R01446; MetaCyc LACTALDDEHYDROG-RXN; SABIO-RK 164; BRENDA BR29393
8. (S)-lactaldehyde + NADP+ + H2O = (S)-lactate + NADPH + 2 H+
   enzyme:  (EC 1.2.1); lactaldehyde dehydrogenase (EC 1.2.1.22) [Escherichia coli K-12 aldA]
   note: natural substrates
   ids: MetaCyc RXN-12165; BRENDA BS402294
Gene names in square brackets are Swiss-Prot proteins with that EC number.

Pathway: L-rhamnose degradation II (MetaCyc pathway; reactions matched in BKMS-react)